Reaction: glutathione (MNXM490899) + Ester sulfate (MNXM730099) = sulfate (MNXM58) + R-S-Glutathione (MNXM734337)
Not balanced or not checked.
Compounds:
- glutathione (MNXM490899; chebi:57925), C10H16N3O6S, charge -1, SMILES [NH3+][C@@H](CCC(=O)N[C@@H](CS)C(=O)NCC(=O)[O-])C(=O)[O-]
- Ester sulfate (MNXM730099; seedM:cpd16541), O4S*, charge -1, SMILES [*]OS(=O)(=O)[O-]
- sulfate (MNXM58; chebi:16189), O4S, charge -2, SMILES O=S(=O)([O-])[O-]
- R-S-Glutathione (MNXM734337; seedM:cpd12076), C10H15N3O6S*, charge -1, SMILES [*]SC[C@H](NC(=O)CC[C@H]([NH3+])C(=O)[O-])C(=O)NCC(=O)[O-]

The same reaction in each source database:
- ModelSEED: GSH + Ester sulfate = Sulfate + H+ + R-S-Glutathione

Names: R-sulfate-ester:glutathione R-transferase; Glutathione S-transferase; R08512; R_R_sulfate_ester_glutathione_R_transferase; R_R08512_p; glutathione transferase
EC numbers: 2.5.1.18 (glutathione transferase)
Source identifiers: ModelSEED rxn12155, ModelSEED rxn31545
MetaNetX MNXR150311
